YKU80 (SGD:S000004712)
GO-CAM causal activity model. Organism: Saccharomyces cerevisiae S288C.

Annotated activities:
- YKU80 has DNA binding [direct assay: PMID 16166630]
- YKU80 acts in subtelomeric heterochromatin formation [mutant phenotype: PMID 9501103]
- YKU80 acts in donor selection [genetic interaction: PMID 16809780]
- YKU80 acts in protein localization to chromosome [genetic interaction: PMID 18716325]
- YKU80 acts in establishment of protein-containing complex localization to telomere (happens during mitotic G1 phase; input telomerase holoenzyme complex) [mutant phenotype: PMID 15531893]
- YKU80 acts in double-strand break repair via homologous recombination [mutant phenotype: PMID 11016833]
- YKU80 acts in double-strand break repair via nonhomologous end joining [mutant phenotype: PMID 9501103]
- YKU80 acts in telomere maintenance [mutant phenotype: PMID 9501103]
- YKU80 acts in chromatin organization [direct assay: PMID 11553718]
- YKU80 has telomerase RNA binding; input TLC1 [direct assay: PMID 12975323]
- YKU80 has telomeric repeat DNA binding [direct assay: PMID 17656141]
Other statements:
- YKU80 (located in chromosome, telomeric region (adjacent to nuclear periphery)) [mutant phenotype: PMID 27122604]
- YKU80 (part of Ku70:Ku80 complex) [direct assay: PMID 8754818]